Pathway figure: Ingenuity pathway analysis of ALX4 genes and antidepressant genes based on treatment response in MDD
Paper: Association of Novel ALX4 Gene Polymorphisms with Antidepressant Treatment Response: Findings from the CO-MED Trial. Bharathi S. Gadad, et al. Mol Neuropsychiatry. 2018 Jun;4(1):7-19. PMC6032036, F4
Automatic matches of the figure's words to Homo sapiens gene names (unchecked): CYP4F12, ALX4, CDH22, CYP2E1, CYP2C9, CTNNB1, LEF1, HTR2A, CYP7A1, CYP19A1, MYC, CYP2U1, EXT2, COMT, BDNF, IL5RA, PLG, SLC6A4, GAS7, TPH1, GPM6B

Caption: Ingenuity pathway analysis of ALX4 genes and antidepressant genes based on treatment response in MDD. ALX4 is not directly involved in the pathway, but it acts through transcriptional regulatory genes like Myc, Fos, GATA1, GATA2, and NCAM1 by LEF-1.
